# mmu-miR-3110-5p

Organism: Mus musculus
Source: miRTarBase
Content: experimentally tested microRNA to target interactions; genes are those of the organism named

Weak evidence from HITS-CLIP, PMID 21258322 (159):
4930579G24Rik, A830018L16Rik, Abcd2, Abl2, Adarb1, Afg3l1, Agtrap, Aida, Arl16, Asxl2, Auts2, B4galt6, Bri3bp, Btaf1, Btc, Ca5a, Ca5b, Camk4, Ccdc167, Ccdc78, Cd22, Cd300a, Cd8b1, Chek2, Chic1,
Chrnb4, Clmn, Csf2rb, Cxcl11, Ddx3y, Dennd4c, Dkc1, Efr3b, Elf1, Emc8, Ercc4, Erich1, Erich5, F2r, Fbxl3, Ftsj1, Gabpb2, Gemin8, Gga2, Glrx2, Glyctk, Gna15, Gnal, Gpr157, Grm1,
H2-T3, Haus2, Hecw1, Hltf, Homer2, Hyal1, Hykk, Ifngr2, Iigp1c, Il11, Il1rl1, Inip, Ints6, Kcnj5, Kcnn1, Kdm7a, Kdsr, Kif5b, Kremen2, Lpl, Lrp2bp, Lrrc8e, Magt1, Mau2, Mc1r,
Med16, Mettl2, Mettl21e, Mlh3, Mob4, Mpp7, Mprip, Mrpl19, Mrpl45, Myo1e, Mysm1, Nav1, Ndufaf7, Nek7, Nol10, Npy1r, Nwd1, Ogdh, Pbxip1, Pdk1, Pdzd2, Pigh, Pik3c2a, Pkd2, Pla2g2d,
Ppp2r3d, Ptpn7, Pwwp2a, Pxmp4, Qng1, Rab27a, Rab27b, Rangap1, Rft1, Rhag, Rhbdl2, Rmi2, Rnf168, Rp2, Rpl7l1, Rprd1a, Samd8, Sass6, Sco1, Slc23a1, Slc25a34, Slc35g1, Slc6a2, Snx30, Ssr1,
Syt11, Taf1a, Tbc1d24, Tcea1, Tmem245, Tmem69, Tmlhe, Tns4, Tprkb, Trappc9, Trim39, Trip4, Trp53rkb, Tstd3, Ttc38, Ubxn2a, Ubxn8, Urb2, Usp45, Xcr1, Ybey, Yeats2, Zbtb9, Zfp316, Zfp329,
Zfp553, Zfp607b, Zfp78, Zfp811, Zfp866, Zfp882, Zfp933, Zfyve27, Zmym5

Weak evidence from HITS-CLIP, PMID 23142080 (2):
Rad51d, Cpm

Weak evidence from HITS-CLIP, PMID 23597149 (2):
- Dnlz (DNL-type zinc finger)
- Peli2 (pellino 2)

Weak evidence from HITS-CLIP, PMID 25083871 (18):
Zfp397, Mfhas1, Cycs, Uvrag, Trim72, Adsl, Timm17b, Taf1, Gad2, Mpv17, Csf3r, Lrrc3, Zfp111, Epg5, Miso1, Fbxo22, Gprc5c, Cand2
